Source: MiMeDB, the Microbial Metabolites Database

## Reactions (main precursor => main product)
L-Serine => Cytidine monophosphate; enzyme: CDP-diacylglycerol--serine O-phosphatidyltransferase; found in 1 microbe, among them Escherichia coli; source PathBank
L-Serine => CMP; enzyme: CDP-diacylglycerol--serine O-phosphatidyltransferase; found in 13 microbes, among them Methanocaldococcus jannaschii, Escherichia coli, Bacillus subtilis, Haemophilus influenzae, Mycobacterium bovis, Mycobacterium tuberculosis, Helicobacter pylori, Mycobacterium leprae, Schizosaccharomyces pombe, Saccharomyces cerevisiae, Encephalitozoon cuniculi; source RHEA

Reaction type: Transfer of CDP-diacylglycerol--serine O-phosphatidyl group